Chang2010_Reduced_Kidney_FBA (BioModels MODEL1011080004): Transport, Endoplasmic Reticular
Organism: Homo sapiens
17 reactions and 1 gene.

reaction | equation | compartment | EC | gene rule | PMID
O2ter: O2transport,endoplasmicreticulum | O2 [cytoplasm] ⇌ O2 [endoplasmic_reticulum] | several | - | - | -
H2Oter: H2Oendoplasmicreticulumtransport | H2O [cytoplasm] ⇌ H2O [endoplasmic_reticulum] | several | - | - | -
GLCter: glucosetransport,endoplasmicreticulum | D-Glucose [cytoplasm] ⇌ D-Glucose [endoplasmic_reticulum] | several | - | - | -
PIter: phosphatetransport,endoplasmicreticulum | Phosphate [endoplasmic_reticulum] ⇌ Phosphate [cytoplasm] | several | - | SLC37A4 | -
GULLACter: gulonolactoneendoplasmicreticulartransport | L-Gulono-1,4-lactone [cytoplasm] → L-Gulono-1,4-lactone [endoplasmic_reticulum] | several | - | - | -
GLCURter: glucuronateendoplasmicreticulartransport | D-Glucuronate [cytoplasm] → D-Glucuronate [endoplasmic_reticulum] | several | - | - | -
GULNter: L-gulonateendoplasmicreticularexport | L-Gulonate [endoplasmic_reticulum] → L-Gulonate [cytoplasm] | several | - | - | -
GLACter: D-glucurono-6,3-lactonetransport,endoplasmicreticulum | D-glucurono-6,3-lactone [cytoplasm] ⇌ D-glucurono-6,3-lactone [endoplasmic_reticulum] | several | - | - | -
Htr: Htransporter,endoplasmicreticulum | H+ [cytoplasm] ⇌ H+ [endoplasmic_reticulum] | several | - | - | -
NADPHtru: NADPHtransporter,endoplasmicreticulum | NADPH [cytoplasm] → NADPH [endoplasmic_reticulum] | several | - | - | -
NADPtru: NADPtransporter,endoplasmicreticulum | NADP+ [endoplasmic_reticulum] → NADP+ [cytoplasm] | several | - | - | -
PPItr: Diphosphatetransporter,endoplasmicreticulum | Diphosphate [cytoplasm] ⇌ Diphosphate [endoplasmic_reticulum] | several | - | - | -
SPHINGStr: sphingosineintracellulartransport | Sphingosine [cytoplasm] ⇌ Sphingosine [endoplasmic_reticulum] | several | - | - | -
SPHGNtr: sphinganineintracellulartransport | Sphinganine [endoplasmic_reticulum] ⇌ Sphinganine [cytoplasm] | several | - | - | -
ARACHDtr: intracellulartransport | arachidonic acid [cytoplasm] ⇌ arachidonic acid [endoplasmic_reticulum] | several | - | - | -
SPH1Ptr: sph1pintracellulartransport | Sphinganine 1-phosphate [cytoplasm] ⇌ Sphinganine 1-phosphate [endoplasmic_reticulum] | several | - | - | -
SPHS1Ptr: sphingosine-1-phosphatetransport | Sphingosine 1-phosphate [cytoplasm] ⇌ Sphingosine 1-phosphate [endoplasmic_reticulum] | several | - | - | -